RPL3 (Homo sapiens): relations recorded in Comparative Toxicogenomics Database
This database curates links between chemicals and genes. Its gene-to-gene pairs are inferred by rule, often only because both genes are linked to the same chemical, so the cited papers may not show a direct effect.

RPL3 has its state changed by OGA.
RPL3 is affected by 17beta-hydroxy-17-methylestra-4,9,11-trien-3-one [PMID 17220478]; 2,2',4,4'-Tetrabromodiphenyl ether [PMID 31675489]; 2,4,6-tribromophenol [PMID 31675489]; 2,4-dibromophenyl 2,4,6-tribromophenyl ether [PMID 31675489]; 2-amino-14,16-dimethyloctadecan-3-ol [PMID 32044396]; 4,4'-sulfonyldiphenol [PMID 34186270]; 5-fluorouracil [PMID 15585135, 16803524]; Arsenic [PMID 25304211]; Arsenic Trioxide [PMID 20458559]; Bisphenol B [PMID 34186270]; Delta(9)-tetrahydrocannabinol [PMID 29691375]; aristolochic acid A [PMID 33212167]; benzo[a]pyrene [PMID 19770486, 20106945]; bisphenol A [PMID 29275510, 32145629, 34186270]; bisphenol F [PMID 34186270]; caffeine [PMID 35688186]; carbamazepine [PMID 25979313]; chloropicrin [PMID 26352163]; cisplatin [PMID 27392435]; copper(II) sulfate [PMID 19549813]; crocidolite asbestos [PMID 29523930]; decabromodiphenyl ether [PMID 31675489]; deguelin [PMID 33512557]; doxorubicin [PMID 29385562]; enzyme inhibitor [PMID 23301498].
RPL3 is affected by ivermectin [PMID 32959892]; lead(0) [PMID 28903495]; methotrexate [PMID 24449571]; perfluorohexanesulfonic acid [PMID 25812627]; perfluorononanoic acid [PMID 25812627]; perfluorooctane-1-sulfonic acid [PMID 25812627]; perfluorooctanoic acid [PMID 25812627]; pyrimidifen [PMID 33512557]; ribonucleotide; rotenone [PMID 33512557]; sodium arsenite [PMID 30528433]; valproic acid [PMID 25979313].
RPL3 is in a complex with NDRG1.